EC 2.4.2.12: nicotinamide phosphoribosyltransferase (BRENDA) (part 3 of 6)
Reaction: nicotinamide D-ribonucleotide + diphosphate = nicotinamide + 5-phospho-alpha-D-ribose 1-diphosphate
IC50 in Homo sapiens: 0.0003 mM for N-([4-[4-(pyrrolidin-1-yl)piperidine-1-sulfonyl]phenyl]methyl)-1H-pyrazolo[3,4-b]pyridine-5-carboxamide (pH and temperature not specified in the publication) [Zheng 2013a]; 0.00037 mM for N-[4-(morpholin-4-ylsulfonyl)benzyl]-1H-pyrazolo[3,4-b]pyridine-5-carboxamide (pH and temperature not specified in the publication) [Zheng 2013a]; 0.00039 mM for N-[[4-(4-aminopiperidine-1-sulfonyl)phenyl]methyl]-1H-pyrazolo[3,4-b]pyridine-5-carboxamide (pH and temperature not specified in the publication) [Zheng 2013a]; 0.0004 mM for N-[[4-(4-methoxypiperidine-1-sulfonyl)phenyl]methyl]-1H-pyrazolo[3,4-b]pyridine-5-carboxamide (pH and temperature not specified in the publication) [Zheng 2013a]; 0.00041 mM for N-[4-[(4-cyanopiperidin-1-yl)sulfonyl]benzyl]-1H-pyrazolo[3,4-b]pyridine-5-carboxamide (pH and temperature not specified in the publication) [Zheng 2013a]; 0.00041 mM for N-[4-[(4-hydroxypiperidin-1-yl)sulfonyl]benzyl]-1H-pyrazolo[3,4-b]pyridine-5-carboxamide (pH and temperature not specified in the publication) [Zheng 2013a]; 0.00044 mM for N-([4-[4-(oxetan-3-yl)piperazine-1-sulfonyl]phenyl]methyl)-1H-pyrazolo[3,4-b]pyridine-5-carboxamide (pH and temperature not specified in the publication) [Zheng 2013a]; 0.0013 mM for N-[[4-(benzenesulfonyl)phenyl]methyl]-1H-pyrazolo[4,3-b]pyridine-5-carboxamide (pH and temperature not specified in the publication) [Zheng 2013a]; 0.002 mM for N-[4-(piperidin-1-ylsulfonyl)benzyl]-1H-indazole-5-carboxamide (pH and temperature not specified in the publication) [Zheng 2013a]; 0.002 mM for N-[4-(phenylsulfonyl)benzyl]-1H-pyrazolo[3,4-c]pyridine-5-carboxamide (pH and temperature not specified in the publication) [Zheng 2013a]; 0.002 mM for 1-methyl-N-[4-(phenylsulfonyl)benzyl]-1H-pyrazolo[3,4-b]pyridine-5-carboxamide (pH and temperature not specified in the publication) [Zheng 2013a]; 0.002 mM for N-[4-(phenylsulfonyl)benzyl]-1H-pyrrolo[2,3-b]pyridine-5-carboxamide (pH and temperature not specified in the publication) [Zheng 2013a]; 0.018 mM for N-[4-(phenylsulfonyl)benzyl]imidazo[1,2-a]pyridine-6-carboxamide (pH and temperature not specified in the publication) [Zheng 2013a]; 0.028 mM for N-[4-(piperidin-1-ylsulfonyl)benzyl]imidazo[1,2-a]pyridine-6-carboxamide (pH and temperature not specified in the publication) [Zheng 2013a]; 0.0000006 mM for N''-cyano-N-[[4-(3,5-difluorobenzene-1-sulfonyl)phenyl]methyl]-N'-pyridin-4-ylguanidine (pH and temperature not specified in the publication) [Zheng 2014]; 0.0000017 mM for N''-cyano-N-([4-[6-(morpholin-4-yl)pyridine-3-sulfonyl]phenyl]methyl)-N'-pyridin-4-ylguanidine (pH and temperature not specified in the publication) [Zheng 2014]
IC50 in Homo sapiens: 0.0000019 mM for N''-cyano-N-[[4-(3-methoxybenzene-1-sulfonyl)phenyl]methyl]-N'-pyridin-4-ylguanidine (pH and temperature not specified in the publication) [Zheng 2014]; 0.000002 mM for N''-cyano-N-[[4-(pyridine-3-sulfonyl)phenyl]methyl]-N'-pyridin-4-ylguanidine (pH and temperature not specified in the publication) [Zheng 2014]; 0.0000022 mM for N-[[4-(benzenesulfonyl)phenyl]methyl]-N''-cyano-N'-pyridin-3-ylguanidine (pH and temperature not specified in the publication) [Zheng 2014]; 0.0000024 mM for N''-cyano-N-[[4-(8-oxa-3-azabicyclo[3.2.1]octane-3-sulfonyl)phenyl]methyl]-N'-pyridin-4-ylguanidine (pH and temperature not specified in the publication) [Zheng 2014]; 0.0000024 mM for N''-cyano-N-pyridin-4-yl-N'-([4-[3-(trifluoromethyl)benzene-1-sulfonyl]phenyl]methyl)guanidine (pH and temperature not specified in the publication) [Zheng 2014]; 0.0000025 mM for 2-cyano-1-[4-(phenylsulfonyl)benzyl]-3-pyridin-4-ylguanidine (pH and temperature not specified in the publication) [Zheng 2014]; 0.0000036 mM for N''-cyano-N-pyridin-4-yl-N'-[[4-(quinoline-8-sulfonyl)phenyl]methyl]guanidine (pH and temperature not specified in the publication) [Zheng 2014]; 0.0000044 mM for N''-cyano-N-[[4-(8-oxa-3-azabicyclo[3.2.1]octane-3-sulfonyl)phenyl]methyl]-N'-pyridin-3-ylguanidine (pH and temperature not specified in the publication) [Zheng 2014]; 0.0000044 mM for N''-cyano-N-pyridin-4-yl-N'-([4-[3-(trifluoromethoxy)benzene-1-sulfonyl]phenyl]methyl)guanidine (pH and temperature not specified in the publication) [Zheng 2014]; 0.0000054 mM for N''-cyano-N-[[4-(cyclohexanesulfonyl)phenyl]methyl]-N'-pyridin-4-ylguanidine (pH and temperature not specified in the publication) [Zheng 2014]; 0.0000075 mM for N''-cyano-N-[[4-(phenylmethanesulfonyl)phenyl]methyl]-N'-pyridin-4-ylguanidine (pH and temperature not specified in the publication) [Zheng 2014]; 0.000029 mM for N-[4-(phenylsulfonyl)benzyl]-1H-pyrrolo[3,2-c]pyridine-2-carboxamide (pH and temperature not specified in the publication) [Zheng 2014]; 0.0000051 mM for N-[4-(1-propyl-1H-pyrazole-3-sulfonyl)phenyl]-2-(pyridin-3-yl)cyclopropane-1-carboxamide (pH and temperature not specified in the publication) [Clark 2016]; 0.0000418 mM for N-(4-butylphenyl)-2-(pyridin-3-yl)cyclopropanecarboxamide (pH and temperature not specified in the publication) [Clark 2016]; 0.000043 mM for N-[4-(phenylsulfonyl)benzyl]-5-(pyridin-3-yl)-1H-pyrazole-3-carboxamide (pH and temperature not specified in the publication) [Clark 2016]
IC50 in Homo sapiens: 0.00022 mM for 4-[[(2E)-3-(pyridin-3-yl)prop-2-enoyl]amino]-N-(2,2,2-trifluoroethyl)benzamide (pH and temperature not specified in the publication) [Clark 2016]; 0.0002427 mM for [4-(diphenylmethyl)piperazin-1-yl][5-(pyridin-3-yl)-1H-pyrazol-3-yl]methanone (pH and temperature not specified in the publication) [Clark 2016]; 0.00032 mM for 5-(3,4-dichlorobenzyl)-4-oxo-N-(pyridin-3-ylmethyl)-4,5,6,7-tetrahydropyrazolo[1,5-a]pyrazine-2-carboxamide (pH and temperature not specified in the publication) [Clark 2016]; 0.00067 mM for (2E)-3-(pyridin-3-yl)-N-[4-(6,7,8,9-tetrahydro-5H-[1,2,4]triazolo[4,3-a]azepin-3-yl)phenyl]prop-2-enamide (pH and temperature not specified in the publication) [Clark 2016]; 0.00078 mM for (2E)-3-(pyridin-3-yl)-1-[4-[4-(trifluoromethoxy)benzyl]piperazin-1-yl]prop-2-en-1-one (pH and temperature not specified in the publication) [Clark 2016]; 0.00094 mM for (2E)-N-[2-[(2,2-dimethyl-2,3-dihydro-1-benzofuran-6-yl)oxy]ethyl]-3-(pyridin-3-yl)prop-2-enamide (pH and temperature not specified in the publication) [Clark 2016]; 0.0019 mM for 2-[4-[(4-chlorophenyl)sulfamoyl]phenoxy]-N-(pyridin-3-ylmethyl)acetamide (pH and temperature not specified in the publication) [Clark 2016]; 0.0032 mM for (2E)-1-(4-[[2-(4-fluorophenyl)-1,3-thiazol-4-yl]methyl]piperazin-1-yl)-3-(pyridin-3-yl)prop-2-en-1-one (pH and temperature not specified in the publication) [Clark 2016]; 0.0038 mM for 1H-indol-2-yl(4-[[3-(pyridin-3-yl)-1H-pyrazol-5-yl]carbonyl]piperazin-1-yl)methanone (pH and temperature not specified in the publication) [Clark 2016]; 0.005 mM for 1-[2-(naphthalen-2-yloxy)ethyl]-3-(pyridin-3-ylmethyl)urea (pH and temperature not specified in the publication) [Clark 2016]; 0.00015 mM for N-[2-(3,4-dimethoxyphenyl)ethyl]-1-benzothiophene-2-carboxamide (pH and temperature not specified in the publication) [Chen 2016]; 0.00017 mM for N-[3-(1H-imidazol-1-yl)propyl]-5-methylthiophene-2-carboxamide (pH and temperature not specified in the publication) [Chen 2016]; 0.00086 mM for N-[2-(3,4-dimethoxyphenyl)ethyl]-5-methylthiophene-2-carboxamide (pH and temperature not specified in the publication) [Chen 2016]; 0.00095 mM for N-(2-[[2-(3,4-dimethoxyphenyl)ethyl]amino]-2-oxoethyl)-5-methylthiophene-2-carboxamide (pH and temperature not specified in the publication) [Chen 2016]; 0.001 mM for N-[3-(1H-imidazol-1-yl)propyl]-1-benzofuran-2-carboxamide (pH and temperature not specified in the publication) [Chen 2016]; 0.0011 mM for N-[3-(1H-imidazol-1-yl)propyl]-1-benzothiophene-2-carboxamide (pH and temperature not specified in the publication) [Chen 2016]
IC50 in Homo sapiens: 0.0014 mM for N-[2-(3,4-dimethoxyphenyl)ethyl]-1-benzofuran-2-carboxamide (pH and temperature not specified in the publication) [Chen 2016]; 0.0053 mM for N-[2-(3,4-dimethoxyphenyl)ethyl]-3-methylthiophene-2-carboxamide (pH and temperature not specified in the publication) [Chen 2016]; 0.01 mM for N-[2-(3,4-dimethoxyphenyl)ethyl]-5-nitrothiophene-2-carboxamide (pH and temperature not specified in the publication) [Chen 2016]; 0.01 mM for (2E)-N-[2-(3,4-dimethoxyphenyl)ethyl]-3-(pyridin-3-yl)prop-2-enamide (pH and temperature not specified in the publication) [Chen 2016]; 0.01 mM for N-(2-[[2-(3,4-dimethoxyphenyl)ethyl]amino]-2-oxoethyl)-3-methylthiophene-2-carboxamide (pH and temperature not specified in the publication) [Chen 2016]; 0.01 mM for N-[3-(1H-imidazol-1-yl)propyl]-3-methylthiophene-2-carboxamide (pH and temperature not specified in the publication) [Chen 2016]; 0.01 mM for N-[3-(1H-imidazol-1-yl)propyl]-5-nitrothiophene-2-carboxamide (pH and temperature not specified in the publication) [Chen 2016]; 0.01 mM for (2E)-N-[3-(1H-imidazol-1-yl)propyl]-3-(pyridin-3-yl)prop-2-enamide (pH and temperature not specified in the publication) [Chen 2016]; 0.000001 mM for trans-N-(4-((1-Isopropyl-1H-pyrazol-4-yl)sulfonyl)phenyl)-2-(pyridin-3-yl)cyclopropanecarboxamide (pH and temperature not specified in the publication) [Zheng 2013b]; 0.0000011 mM for trans-N-(4-((1-isopropyl-5-methyl-1H-pyrazol-4-yl)sulfonyl)-phenyl)-2-(pyridin-3-yl)cyclopropanecarboxamide (pH and temperature not specified in the publication) [Zheng 2013b]; 0.000002 mM for trans-N-(4-((1-(2-Hydroxy-2-methylpropyl)-1H-pyrazol-4-yl)-sulfonyl)phenyl)-2-(pyridin-3-yl)cyclopropanecarboxamide (pH and temperature not specified in the publication) [Zheng 2013b]; 0.000003 mM for 1-[(6-aminopyridin-3-yl)methyl]-3-[4-(phenylsulfonyl)phenyl]urea (pH and temperature not specified in the publication) [Zheng 2013b]; 0.0000038 mM for trans-N-(4-((1-isopropyl-3-methyl-1H-pyrazol-4-yl)sulfonyl)-phenyl)-2-(pyridin-3-yl)cyclopropanecarboxamide (pH and temperature not specified in the publication) [Zheng 2013b]; 0.0000044 mM for trans-N-(4-((3-(methylsulfonyl)phenyl)sulfonyl)phenyl)-2-(pyridin-3-yl)cyclopropanecarboxamide (pH and temperature not specified in the publication) [Zheng 2013b]; 0.0000047 mM for trans-N-(4-(1-benzoylpiperidin-4-yl)butyl)-2-(pyridin-3-yl)-cyclopropanecarboxamide (pH and temperature not specified in the publication) [Zheng 2013b]; 0.000005 mM for trans-(S,S)-N-(4-((1-isopropyl-1H-pyrazol-4-yl)sulfonyl)-phenyl)-2-(pyridin-3-yl)cyclopropanecarboxamide (pH and temperature not specified in the publication) [Zheng 2013b]
IC50 in Homo sapiens: 0.0000051 mM for trans-(S,S)-N-(4-((1-propyl-1H-pyrazol-4-yl)sulfonyl)phenyl)-2-(pyridin-3-yl)cyclopropanecarboxamide (pH and temperature not specified in the publication) [Zheng 2013b]; 0.0000066 mM for trans-2-(pyridin-3-yl)-N-(4-((1-(tetrahydro-2H-pyran-4-yl)-1H-pyrazol-4-yl)sulfonyl)phenyl)cyclopropanecarboxamide (pH and temperature not specified in the publication) [Zheng 2013b]; 0.0000072 mM for trans-N-(4-((1-propyl-1H-pyrazol-4-yl)sulfonyl)phenyl)-2-(pyridin-3-yl)cyclopropanecarboxamide (pH and temperature not specified in the publication) [Zheng 2013b]; 0.0000076 mM for trans-N-(6-(4-chlorophenoxy)hexyl)-2-(pyridin-3-yl)-cyclopropanecarboxamide (pH and temperature not specified in the publication) [Zheng 2013b]; 0.0000078 mM for trans-N-(4-(phenylsulfonyl)phenyl)-2-(pyridin-3-yl)-cyclopropanecarboxamide (pH and temperature not specified in the publication) [Zheng 2013b]; 0.0000088 mM for trans-N-(4-(8-oxa-3-azabicyclo[3.2.1]octan-3-ylsulfonyl)-phenyl)-2-(pyridin-3-yl)cyclopropanecarboxamide (pH and temperature not specified in the publication) [Zheng 2013b]; 0.000009 mM for trans-N-(4-((1-ethyl-1H-pyrazol-4-yl)sulfonyl)phenyl)-2-(pyridin-3-yl)cyclopropanecarboxamide (pH and temperature not specified in the publication) [Zheng 2013b]; 0.0000095 mM for trans-2-(pyridin-3-yl)-N-(4-((3-(trifluoromethoxy)phenyl)-sulfonyl)phenyl)cyclopropanecarboxamide (pH and temperature not specified in the publication) [Zheng 2013b]; 0.00001 mM for trans-2-(pyridin-3-yl)-N-(4-((3-(trifluoromethyl)phenyl)-sulfonyl)phenyl)cyclopropanecarboxamide (pH and temperature not specified in the publication) [Zheng 2013b]; 0.00001 mM for trans-2-(pyridin-3-yl)-N-(4-((1-(2,2,2-trifluoroethyl)-1H-pyrazol-4-yl)sulfonyl)phenyl)cyclopropanecarboxamide (pH and temperature not specified in the publication) [Zheng 2013b]; 0.000012 mM for trans-N-(4-((6-methylpyridin-3-yl)sulfonyl)phenyl)-2-(pyridin-3-yl)cyclopropanecarboxamide (pH and temperature not specified in the publication) [Zheng 2013b]; 0.000012 mM for trans-N-(4-((3,5-difluorophenyl)sulfonyl)phenyl)-2-(pyridin-3-yl)cyclopropanecarboxamide (pH and temperature not specified in the publication) [Zheng 2013b]; 0.000021 mM for trans-N-(4-(morpholinosulfonyl)phenyl)-2-(pyridin-3-yl)-cyclopropanecarboxamide (pH and temperature not specified in the publication) [Zheng 2013b]; 0.000036 mM for trans-2-(pyridin-3-yl)-N-(4-((tetrahydro-2H-pyran-4-yl)-sulfonyl)phenyl)cyclopropanecarboxamide (pH and temperature not specified in the publication) [Zheng 2013b]
IC50 in Homo sapiens: 0.000049 mM for trans-2-(6-aminopyridin-3-yl)-N-(4-(phenylsulfonyl)phenyl)-cyclopropanecarboxamide (pH and temperature not specified in the publication) [Zheng 2013b]; 0.000062 mM for 1,1-dioxo-N-[[4-[(4-pyrrolidin-1-yl-1-piperidyl)sulfonyl]-phenyl]methyl]-2H-pyrido[4,3-e][1,2,4]thiadiazin-3-amine (pH and temperature not specified in the publication) [Zheng 2013b]; 0.000063 mM for N-[[4-(benzenesulfonyl)phenyl]methyl]-1,1-dioxo-2H-pyrido[4,3-e][1,2,4]thiadiazin-3-amine (pH and temperature not specified in the publication) [Zheng 2013b]; 0.00046 mM for trans-(R,R)-N-(4-((1-isopropyl-1H-pyrazol-4-yl)sulfonyl)-phenyl)-2-(pyridin-3-yl)cyclopropanecarboxamide (pH and temperature not specified in the publication) [Zheng 2013b]; 0.0013 mM for trans-N-(4-(phenylsulfonyl)phenyl)-2-(pyridin-4-yl)-cyclopropanecarboxamide (pH and temperature not specified in the publication) [Zheng 2013b]; 0.0015 mM for trans-N-(4-(phenylsulfonyl)benzyl)-2-(pyridin-3-yl)-cyclopropanecarboxamide (pH and temperature not specified in the publication) [Zheng 2013b]; 0.0016 mM for trans-2-phenyl-N-(pyridin-4-yl)cyclopropanecarboxamide (pH and temperature not specified in the publication) [Zheng 2013b]; 0.002 mM for N-(pyridin-4-yl)cyclopropanecarboxamide (pH and temperature not specified in the publication) [Zheng 2013b]; 0.002 mM for trans-2-(6-aminopyridin-3-yl)-N-(4-(phenylsulfonyl)benzyl)-cyclopropanecarboxamide (pH and temperature not specified in the publication) [Zheng 2013b]; 0.002 mM for trans-N-(4-(phenylsulfonyl)benzyl)-2-(pyridin-4-yl)-cyclopropanecarboxamide (pH and temperature not specified in the publication) [Zheng 2013b]; 0.002 mM for tert-butyl trans-1-(2-(pyridin-3-yl)cyclopropanecarbonyl)-hexahydropyrrolo[3,4-b]pyrrole-5(1H)-carboxylate (pH and temperature not specified in the publication) [Zheng 2013b]; 0.002 mM for tert-butyl trans-6-(2-(pyridin-3-yl)cyclopropanecarbonyl)-2,6-diazaspiro[3.4]octane-2-carboxylate (pH and temperature not specified in the publication) [Zheng 2013b]; 0.23 mM for 7-chloro-3-methyl-4H-1,2,4-benzothiadiazine 1,1-dioxide (pH and temperature not specified in the publication) [Zheng 2013b]; 0.0000009 mM for N-[4-(4-benzylpiperazine-1-sulfonyl)phenyl]-N'-[(pyridin-3-yl)methyl]thiourea (at pH 7.5 and 37°C) [Xu 2015]; 0.0000089 mM for N-(4-[4-[(3-fluorophenyl)methyl]piperazine-1-sulfonyl]phenyl)-N'-[(pyridin-3-yl)methyl]thiourea (at pH 7.5 and 37°C) [Xu 2015]; 0.0000098 mM for N-[(pyridin-3-yl)methyl]-N'-(4-[4-[(pyridin-3-yl)methyl]piperazine-1-sulfonyl]phenyl)thiourea (at pH 7.5 and 37°C) [Xu 2015]
IC50 in Homo sapiens: 0.0000099 mM for N-(4-[4-[(2,6-difluorophenyl)methyl]piperazine-1-sulfonyl]phenyl)-N'-[(pyridin-3-yl)methyl]thiourea (at pH 7.5 and 37°C) [Xu 2015]; 0.0000105 mM for N-(4-[4-[(4-methylphenyl)methyl]piperazine-1-sulfonyl]phenyl)-N'-[(pyridin-3-yl)methyl]thiourea (at pH 7.5 and 37°C) [Xu 2015]; 0.000012 mM for N-(4-[4-[(4-fluorophenyl)methyl]piperazine-1-sulfonyl]phenyl)-N'-[(pyridin-3-yl)methyl]thiourea (at pH 7.5 and 37°C) [Xu 2015]; 0.0000123 mM for N-(4-[4-[(2-fluorophenyl)methyl]piperazine-1-sulfonyl]phenyl)-N'-[(pyridin-3-yl)methyl]thiourea (at pH 7.5 and 37°C) [Xu 2015]; 0.0000124 mM for N-(4-[4-[(2-methylphenyl)methyl]piperazine-1-sulfonyl]phenyl)-N'-[(pyridin-3-yl)methyl]thiourea (at pH 7.5 and 37°C) [Xu 2015]; 0.0000126 mM for N-(4-[4-[(3-chlorophenyl)methyl]piperazine-1-sulfonyl]phenyl)-N'-[(pyridin-3-yl)methyl]thiourea (at pH 7.5 and 37°C) [Xu 2015]; 0.0000137 mM for N-(4-[4-[(4-chlorophenyl)methyl]piperazine-1-sulfonyl]phenyl)-N'-[(pyridin-3-yl)methyl]thiourea (at pH 7.5 and 37°C) [Xu 2015]; 0.0000137 mM for N-[(pyridin-3-yl)methyl]-N'-(4-[4-[(pyridin-4-yl)methyl]piperazine-1-sulfonyl]phenyl)thiourea (at pH 7.5 and 37°C) [Xu 2015]; 0.000014 mM for N-(4-[4-[(1H-benzimidazol-2-yl)methyl]piperazine-1-sulfonyl]phenyl)-N'-[(pyridin-3-yl)methyl]thiourea (at pH 7.5 and 37°C) [Xu 2015]; 0.0000142 mM for N-[4-(4-cyclohexylpiperazine-1-sulfonyl)phenyl]-N'-[(pyridin-3-yl)methyl]thiourea (at pH 7.5 and 37°C) [Xu 2015]; 0.0000154 mM for N-[4-[4-(4-methylphenyl)piperazine-1-sulfonyl]phenyl]-N'-[(pyridin-3-yl)methyl]thiourea (at pH 7.5 and 37°C) [Xu 2015]; 0.0000157 mM for N-(4-[4-[(2-chlorophenyl)methyl]piperazine-1-sulfonyl]phenyl)-N'-[(pyridin-3-yl)methyl]thiourea (at pH 7.5 and 37°C) [Xu 2015]; 0.0000168 mM for N-(4-[4-[(3-methylphenyl)methyl]piperazine-1-sulfonyl]phenyl)-N'-[(pyridin-3-yl)methyl]thiourea (at pH 7.5 and 37°C) [Xu 2015]; 0.0000177 mM for N-[(pyridin-3-yl)methyl]-N'-[4-[4-(pyridin-2-yl)piperazine-1-sulfonyl]phenyl]thiourea (at pH 7.5 and 37°C) [Xu 2015]; 0.0000191 mM for N-(4-[4-[(furan-2-yl)methyl]piperazine-1-sulfonyl]phenyl)-N'-[(pyridin-3-yl)methyl]thiourea (at pH 7.5 and 37°C) [Xu 2015]; 0.0000196 mM for N-benzyl-4-[[(pyridin-3-ylmethyl)carbamothioyl]amino]benzenesulfonamide (at pH 7.5 and 37°C) [Xu 2015]; 0.0000197 mM for N-(4-[4-[(4-nitrophenyl)methyl]piperazine-1-sulfonyl]phenyl)-N'-[(pyridin-3-yl)methyl]thiourea (at pH 7.5 and 37°C) [Xu 2015]; 0.0000199 mM for N-(4-[4-[(4-aminophenyl)methyl]piperazine-1-sulfonyl]phenyl)-N'-[(pyridin-3-yl)methyl]thiourea (at pH 7.5 and 37°C) [Xu 2015]
IC50 in Homo sapiens: 0.0000201 mM for 1-[4-(piperidin-1-ylsulfonyl)phenyl]-3-(pyridin-3-ylmethyl)urea (at pH 7.5 and 37°C) [Xu 2015]; 0.0000217 mM for tert-butyl 4-[4-([[(pyridin-3-yl)methyl]carbamothioyl]amino)benzene-1-sulfonyl]piperazine-1-carboxylate (at pH 7.5 and 37°C) [Xu 2015]; 0.0000217 mM for 1-[4-(morpholin-4-ylsulfonyl)phenyl]-3-(pyridin-3-ylmethyl)thiourea (at pH 7.5 and 37°C) [Xu 2015]; 0.000022 mM for N-phenyl-4-[[(pyridin-3-ylmethyl)carbamothioyl]amino]benzenesulfonamide (at pH 7.5 and 37°C) [Xu 2015]; 0.0000225 mM for N-[(pyridin-3-yl)methyl]-N'-(4-[4-[(thiophen-3-yl)methyl]piperazine-1-sulfonyl]phenyl)thiourea (at pH 7.5 and 37°C) [Xu 2015]; 0.0000237 mM for N-[(pyridin-3-yl)methyl]-N'-[4-(4-[[4-(trifluoromethyl)phenyl]methyl]piperazine-1-sulfonyl)phenyl]thiourea (at pH 7.5 and 37°C) [Xu 2015]; 0.0000242 mM for N-(4-[4-[(4-bromophenyl)methyl]piperazine-1-sulfonyl]phenyl)-N'-[(pyridin-3-yl)methyl]thiourea (at pH 7.5 and 37°C) [Xu 2015]; 0.0000295 mM for N-(4-[4-[(naphthalen-2-yl)methyl]piperazine-1-sulfonyl]phenyl)-N'-[(pyridin-3-yl)methyl]thiourea (at pH 7.5 and 37°C) [Xu 2015]; 0.0000369 mM for N-[(pyridin-3-yl)methyl]-N'-[4-(4-[[4-(trifluoromethoxy)phenyl]methyl]piperazine-1-sulfonyl)phenyl]thiourea (at pH 7.5 and 37°C) [Xu 2015]; 0.0000388 mM for N-[(pyridin-3-yl)methyl]-N'-(4-[4-[(thiophen-2-yl)methyl]piperazine-1-sulfonyl]phenyl)thiourea (at pH 7.5 and 37°C) [Xu 2015]; 0.0000405 mM for N-[4-(4-acetylpiperazine-1-sulfonyl)phenyl]-N'-[(pyridin-3-yl)methyl]thiourea (at pH 7.5 and 37°C) [Xu 2015]; 0.0000422 mM for 1-[4-(piperidin-1-ylcarbonyl)phenyl]-3-(pyridin-3-ylmethyl)thiourea (at pH 7.5 and 37°C) [Xu 2015]; 0.0000439 mM for 1-(pyridin-3-ylmethyl)-3-[4-(pyrrolidin-1-ylsulfonyl)phenyl]thiourea (at pH 7.5 and 37°C) [Xu 2015]; 0.0000487 mM for N-(4-[4-[(furan-3-yl)methyl]piperazine-1-sulfonyl]phenyl)-N'-[(pyridin-3-yl)methyl]thiourea (at pH 7.5 and 37°C) [Xu 2015]; 0.0000798 mM for N-(4-[4-[(4-butylphenyl)methyl]piperazine-1-sulfonyl]phenyl)-N'-[(pyridin-3-yl)methyl]thiourea (at pH 7.5 and 37°C) [Xu 2015]; 0.0000845 mM for 1-[4-(piperazin-1-ylsulfonyl)phenyl]-3-(pyridin-3-ylmethyl)thiourea (at pH 7.5 and 37°C) [Xu 2015]; 0.0000964 mM for 1-[4-[(4-methylpiperazin-1-yl)sulfonyl]phenyl]-3-(pyridin-3-ylmethyl)thiourea (at pH 7.5 and 37°C) [Xu 2015]; 0.0000989 mM for 1-[4-(piperidin-1-yloxy)phenyl]-3-(pyridin-3-ylmethyl)urea (at pH 7.5 and 37°C) [Xu 2015]; 0.000765 mM for 1-[4-(piperidin-1-ylsulfonyl)phenyl]-3-(pyridin-3-ylmethyl)guanidine (at pH 7.5 and 37°C) [Xu 2015]
IC50 in Homo sapiens: 0.00987 mM for 1-[3-(piperidin-1-ylsulfonyl)phenyl]-3-(pyridin-3-ylmethyl)thiourea (at pH 7.5 and 37°C) [Xu 2015]; 0.01453 mM for 1-[4-(piperidin-1-yloxy)phenyl]-3-(pyridin-3-ylmethyl)guanidine (at pH 7.5 and 37°C) [Xu 2015]; 0.149 mM for N-[2-(3,4-dimethoxyphenyl)ethyl]-1-benzothiophene-2-carboxamide (at pH 7.5 and 37°C) [Xu 2015]; 0.166 mM for ethyl [(E)-[4-(piperidine-1-sulfonyl)anilino][[(pyridin-3-yl)methyl]amino]methylidene]carbamate (at pH 7.5 and 37°C) [Xu 2015]; 0.504 mM for (2R,2'R)-5,5',7,7'-tetrahydroxy-2,2'-bis(4-hydroxyphenyl)-2,2',3,3'-tetrahydro-4H,4'H-[3,8'-bi-1-benzopyran]-4,4'-dione (at pH 7.5 and 37°C) [Xu 2015]; 0.855 mM for (1Z)-N'-(benzoyloxy)-3-(2-oxo-1,3-benzoxazol-3(2H)-yl)propanimidamide (at pH 7.5 and 37°C) [Xu 2015]; 4.162 mM for 4-chloro-N-[(5-[[(6-fluoro-4H-1,3-benzodioxin-8-yl)methyl]sulfamoyl]thiophen-2-yl)methyl]benzamide (at pH 7.5 and 37°C) [Xu 2015]; 6.443 mM for N-[4-[(4E)-4-(2,3-dimethoxybenzylidene)-5-oxo-4,5-dihydro-1,3-oxazol-2-yl]phenyl]thiophene-2-carboxamide (at pH 7.5 and 37°C) [Xu 2015]; 0.000057 mM for (E)-N-(4-(1,12-dicarba-closo-dodecaboranyl)amidebutyl)-3-(pyridin-3-yl)acrylamide (at 30°C, pH not specified in the publication) [Asawa 2019]; 0.000098 mM for (E)-N-(4-(1,7-dicarba-closo-dodecaboranyl)amidebutyl)-3-(pyridin-3-yl)acrylamide (at 30°C, pH not specified in the publication) [Asawa 2019]; 0.00017 mM for (E)-N-(4-(1,12-dicarba-closo-dodecaboranyl)amidepentyl)-3-(pyridin-3-yl)acrylamide (at 30°C, pH not specified in the publication) [Asawa 2019]; 0.00018 mM for (E)-N-(4-(1-trimethylsilyl-1,12-dicarba-closododecaboran-12-yl)amidebutyl)-3-(pyridin-3-yl)acrylamide (at 30°C, pH not specified in the publication) [Asawa 2019]; 0.00025 mM for 1-((E)-4-(3-(pyridin-3-yl)acrylamido)hexyl)-1,12-dicarba-closo-dodecaborane (at 30°C, pH not specified in the publication) [Asawa 2019]; 0.00032 mM for (E)-N-(4-(1-(1,12-dicarba-closo-dodecaboranyl)piperidin-4-yl)butyl)-3-(pyridin-3-yl)acrylamide (at 30°C, pH not specified in the publication) [Asawa 2019]; 0.00037 mM for 1-((E)-4-(3-(pyridin-3-yl)acrylamido)hexyl)-1,2-dicarba-closo-dodecaborane (at 30°C, pH not specified in the publication) [Asawa 2019]; 0.00062 mM for FK866 (at 30°C, pH not specified in the publication) [Asawa 2019]; 0.00063 mM for (E)-N-(4-(1-benzoyl-1,12-dicarba-closo-dodecaboran-12-yl)amidebutyl)-3-(pyridin-3-yl)acrylamide (at 30°C, pH not specified in the publication) [Asawa 2019]; 0.00292 mM for (E)-N-(4-(4-(1,12-dicarba-closo-dodecaboranecarbonyl)-1,7-dicarba-closo-dodecaboranyl)butyl)-3-(pyridin-3-yl)acrylamide (at 30°C, pH not specified in the publication) [Asawa 2019]
IC50 in Homo sapiens: 0.00376 mM for (E)-N-(4-(4-(1,7-dicarba-closo-dodecaboranecarbonyl)-1,12-dicarba-closo-dodecaboranyl)butyl)-3-(pyridin-3-yl)acrylamide (at 30°C, pH not specified in the publication) [Asawa 2019]; 0.00451 mM for (E)-N-(4-(4-(1,12-dicarba-closo-dodecaboranyl(hydroxy)methyl)-1,12-dicarba-closo-dodecaboranyl)butyl)-3-(pyridin-3-yl)acrylamide (at 30°C, pH not specified in the publication) [Asawa 2019]; 0.0049 mM for 1-((E)-4-(3-(pyridin-3-yl)acrylamido)pentyl)-1,2-dicarba-closo-dodecaborane (at 30°C, pH not specified in the publication) [Asawa 2019]; 0.008 mM for (3R,5R,7R)-N-(4-((E)-3-(pyridin-3-yl)acrylamido)butyl)adamantane-1-carboxamide (at 30°C, pH not specified in the publication) [Asawa 2019]; 0.01 mM for (E)-N-(4-(4-(1,12-dicarba-closo-dodecaboranecarbonyl)-1,12-dicarba-closo-dodecaboranyl)butyl)-3-(pyridin-3-yl)acrylamide (IC50 above 0.01 mM, at 30°C, pH not specified in the publication) [Asawa 2019]; 0.03 mM for 1-(5-(1H-pyrrolo[3,2-c]pyridine-2-carboxamido)butyl)-1,2-dicarba-closo-dodecaborane (IC50 above 0.03 mM, at 30°C, pH not specified in the publication) [Asawa 2019]; 0.03 mM for 1-(5-(1H-pyrrolo[3,2-c]pyridine-2-carboxamido)pentyl)-1,2-dicarba-closo-dodecaborane (IC50 above 0.03 mM, at 30°C, pH not specified in the publication) [Asawa 2019]; 0.03 mM for 1-(4-(4-(pyridin-3-yl)-1H-1,2,3-triazol-1-yl)butyl)-1,2-dicarba-closo-dodecaborane (IC50 above 0.03 mM, at 30°C, pH not specified in the publication) [Asawa 2019]; 0.03 mM for 1-(4-(4-(pyridin-3-yl)-1H-1,2,3-triazol-1-yl)pentyl)-1,2-dicarba-closo-dodecaborane (IC50 above 0.03 mM, at 30°C, pH not specified in the publication) [Asawa 2019]; 0.03 mM for tert-butyl ((1,12-dicarba-closo-dodecaboranylamido)propyl)carbamate (IC50 above 0.03 mM, at 30°C, pH not specified in the publication) [Asawa 2019]; 0.00000508 mM for (2E)-N-(6-[3-[(2-methylphenyl)sulfamoyl]phenyl]hexyl)-3-(pyridin-3-yl)prop-2-enamide (pH and temperature not specified in the publication) [Zhang 2019]; 0.0000068 mM for FK866 (pH and temperature not specified in the publication) [Zhang 2019]; 0.0000092 mM for (2E)-N-(6-[3-[(4-fluorophenyl)sulfamoyl]phenyl]hexyl)-3-(pyridin-3-yl)prop-2-enamide (pH and temperature not specified in the publication) [Zhang 2019]; 0.00000947 mM for (2E)-N-(6-[3-[(4-tert-butylphenyl)sulfamoyl]phenyl]hexyl)-3-(pyridin-3-yl)prop-2-enamide (pH and temperature not specified in the publication) [Zhang 2019]; 0.0000097 mM for (2E)-N-(6-[3-[(3-chloro-4-fluorophenyl)sulfamoyl]phenyl]hexyl)-3-(pyridin-3-yl)prop-2-enamide (pH and temperature not specified in the publication) [Zhang 2019]
IC50 in Homo sapiens: 0.00000978 mM for (2E)-N-(6-[3-[(4-methylphenyl)sulfamoyl]phenyl]hexyl)-3-(pyridin-3-yl)prop-2-enamide (pH and temperature not specified in the publication) [Zhang 2019]; 0.00001053 mM for (2E)-N-[6-[3-(phenylsulfamoyl)phenyl]hexyl]-3-(pyridin-3-yl)prop-2-enamide (pH and temperature not specified in the publication) [Zhang 2019]; 0.00001075 mM for (2E)-N-(6-[3-[(4-chlorophenyl)sulfamoyl]phenyl]hexyl)-3-(pyridin-3-yl)prop-2-enamide (pH and temperature not specified in the publication) [Zhang 2019]; 0.00001163 mM for (2E)-N-(6-[3-[(2,5-dimethylphenyl)sulfamoyl]phenyl]hexyl)-3-(pyridin-3-yl)prop-2-enamide (pH and temperature not specified in the publication) [Zhang 2019]; 0.00001228 mM for (2E)-N-(6-[3-[(3-methylphenyl)sulfamoyl]phenyl]hexyl)-3-(pyridin-3-yl)prop-2-enamide (pH and temperature not specified in the publication) [Zhang 2019]; 0.00001309 mM for (2E)-N-(6-[3-[(4-phenoxyphenyl)sulfamoyl]phenyl]hexyl)-3-(pyridin-3-yl)prop-2-enamide (pH and temperature not specified in the publication) [Zhang 2019]; 0.00001442 mM for (2E)-N-[6-[4-(phenylsulfamoyl)phenyl]hexyl]-3-(pyridin-3-yl)prop-2-enamide (pH and temperature not specified in the publication) [Zhang 2019]; 0.00001641 mM for (2E)-N-[7-[4-(phenylsulfamoyl)phenyl]heptyl]-3-(pyridin-3-yl)prop-2-enamide (pH and temperature not specified in the publication) [Zhang 2019]; 0.00001654 mM for (2E)-N-[5-[3-(phenylsulfamoyl)phenyl]pentyl]-3-(pyridin-3-yl)prop-2-enamide (pH and temperature not specified in the publication) [Zhang 2019]; 0.00001777 mM for (2E)-N-[4-[4-(phenylsulfamoyl)phenyl]butyl]-3-(pyridin-3-yl)prop-2-enamide (pH and temperature not specified in the publication) [Zhang 2019]; 0.00002453 mM for (2E)-3-(pyridin-3-yl)-N-[6-(3-[[4-(trifluoromethyl)phenyl]sulfamoyl]phenyl)hexyl]prop-2-enamide (pH and temperature not specified in the publication) [Zhang 2019]; 0.00002839 mM for (2E)-N-[5-[4-(phenylsulfamoyl)phenyl]pentyl]-3-(pyridin-3-yl)prop-2-enamide (pH and temperature not specified in the publication) [Zhang 2019]; 0.00003132 mM for (2E)-N-[7-[3-(phenylsulfamoyl)phenyl]heptyl]-3-(pyridin-3-yl)prop-2-enamide (pH and temperature not specified in the publication) [Zhang 2019]; 0.00003154 mM for (2E)-N-(6-[3-[(4-ethylphenyl)sulfamoyl]phenyl]hexyl)-3-(pyridin-3-yl)prop-2-enamide (pH and temperature not specified in the publication) [Zhang 2019]; 0.0002345 mM for (2E)-N-[3-[3-(phenylsulfamoyl)phenyl]propyl]-3-(pyridin-3-yl)prop-2-enamide (pH and temperature not specified in the publication) [Zhang 2019]
IC50 in Homo sapiens: 0.00592 mM for (2E)-N-[3-[4-(phenylsulfamoyl)phenyl]propyl]-3-(pyridin-3-yl)prop-2-enamide (pH and temperature not specified in the publication) [Zhang 2019]; 0.0000027 mM for (2E)-N-[4-(1-benzoylpiperidin-4-yl)butyl]-3-(pyridin-3-yl)prop-2-enamide (pH and temperature not specified in the publication) [Travelli 2019]; 0.0000031 mM for N-(7-[4-(pyridin-3-yl)-1H-1,2,3-triazol-1-yl]heptyl)[1,1'-biphenyl]-2-carboxamide (pH and temperature not specified in the publication) [Travelli 2019]; 0.0000034 mM for N-[7-[4-(pyridin-3-yl)-1H-1,2,3-triazol-1-yl]heptyl]-2-(1H-1,2,3-triazol-1-yl)benzamide (pH and temperature not specified in the publication) [Travelli 2019]; 0.0000136 mM for 2-[4-[(4-methylpiperazin-1-yl)methyl]-1H-1,2,3-triazol-1-yl]-N-[7-[4-(pyridin-3-yl)-1H-1,2,3-triazol-1-yl]heptyl]benzamide (pH and temperature not specified in the publication) [Travelli 2019]; 0.0000171 mM for 2-[4-[(piperidin-1-yl)methyl]-1H-1,2,3-triazol-1-yl]-N-[7-[4-(pyridin-3-yl)-1H-1,2,3-triazol-1-yl]heptyl]benzamide (pH and temperature not specified in the publication) [Travelli 2019]; 0.0000206 mM for 2-(4-[[4-(1-ethoxyethenyl)piperidin-1-yl]methyl]-1H-1,2,3-triazol-1-yl)-N-[7-[4-(pyridin-3-yl)-1H-1,2,3-triazol-1-yl]heptyl]benzamide (pH and temperature not specified in the publication) [Travelli 2019]; 0.0000247 mM for 2-(4-[[4-(propan-2-yl)piperazin-1-yl]methyl]-1H-1,2,3-triazol-1-yl)-N-[7-[4-(pyridin-3-yl)-1H-1,2,3-triazol-1-yl]heptyl]benzamide (pH and temperature not specified in the publication) [Travelli 2019]; 0.0000254 mM for N-[7-[4-(pyridin-3-yl)-1H-1,2,3-triazol-1-yl]heptyl]-2-[4-[(pyrrolidin-1-yl)methyl]-1H-1,2,3-triazol-1-yl]benzamide (pH and temperature not specified in the publication) [Travelli 2019]; 0.0000285 mM for 2-(pyridin-3-yl)-N-[7-[4-(pyridin-3-yl)-1H-1,2,3-triazol-1-yl]heptyl]benzamide (pH and temperature not specified in the publication) [Travelli 2019]; 0.0000385 mM for 2'-([7-[4-(pyridin-3-yl)-1H-1,2,3-triazol-1-yl]heptyl]carbamoyl)[1,1'-biphenyl]-2-carboxylic acid (pH and temperature not specified in the publication) [Travelli 2019]; 0.0000418 mM for 2-[4-[(4-hydroxypiperidin-1-yl)methyl]-1H-1,2,3-triazol-1-yl]-N-[7-[4-(pyridin-3-yl)-1H-1,2,3-triazol-1-yl]heptyl]benzamide (pH and temperature not specified in the publication) [Travelli 2019]; 0.0000424 mM for 2-[4-[(dimethylamino)methyl]-1H-1,2,3-triazol-1-yl]-N-[7-[4-(pyridin-3-yl)-1H-1,2,3-triazol-1-yl]heptyl]benzamide (pH and temperature not specified in the publication) [Travelli 2019]
IC50 in Homo sapiens: 0.0000425 mM for N-[7-[4-(pyridin-3-yl)-1H-1,2,3-triazol-1-yl]heptyl]-2-(1H-1,2,3-triazol-4-yl)benzamide (pH and temperature not specified in the publication) [Travelli 2019]; 0.0000496 mM for 2-[4-[(morpholin-4-yl)methyl]-1H-1,2,3-triazol-1-yl]-N-[7-[4-(pyridin-3-yl)-1H-1,2,3-triazol-1-yl]heptyl]benzamide (pH and temperature not specified in the publication) [Travelli 2019]; 0.0000738 mM for 2-(4-[[bis(2-hydroxyethyl)amino]methyl]-1H-1,2,3-triazol-1-yl)-N-[7-[4-(pyridin-3-yl)-1H-1,2,3-triazol-1-yl]heptyl]benzamide (pH and temperature not specified in the publication) [Travelli 2019]; 0.0000879 mM for 2'-[(aminooxy)carbonyl]-N-[7-[4-(pyridin-3-yl)-1H-1,2,3-triazol-1-yl]heptyl][1,1'-biphenyl]-2-carboxamide (pH and temperature not specified in the publication) [Travelli 2019]; 0.0005 mM for 2'-([7-[4-(pyridin-3-yl)-1H-1,2,3-triazol-1-yl]heptyl]carbamoyl)[1,1'-biphenyl]-3-carboxylic acid (IC50 above 0.0005 mM, pH and temperature not specified in the publication) [Travelli 2019]; 0.0005 mM for 2'-([7-[4-(pyridin-3-yl)-1H-1,2,3-triazol-1-yl]heptyl]carbamoyl)[1,1'-biphenyl]-4-carboxylic acid (IC50 above 0.0005 mM, pH and temperature not specified in the publication) [Travelli 2019]; 0.0005 mM for N-[7-[4-(1-oxo-1lambda(5)-pyridin-3-yl)-1H-1,2,3-triazol-1-yl]heptyl][1,1'-biphenyl]-2-carboxamide (IC50 above 0.0005 mM, pH and temperature not specified in the publication) [Travelli 2019]

References:
[Zheng 2013a] Zheng, X.; Bair, K.W.; Bauer, P.; Baumeister, T.; Bowman, K.K.; Buckmelter, A.J.; Caligiuri, M.; Clodfelter, K.H.; Feng, Y.; Han, B.; Ho, Y.C.; Kley, N.; Li, H.; Liang, X.; Liederer, B.M.; Lin, J.; Ly, J.; OBrien, T.; Oeh, J.; Oh, A.; Reynolds, D.J.; Sampath, D.; Sharma, G.; Skelton, N.; Smith, C.C.; Tremayne, J. Identification of amides derived from 1H-pyrazolo[3,4-b]pyridine-5-carboxylic acid as potent inhibitors of human nicotinamide phosphoribosyltransferase (NAMPT) (2013), Bioorg. Med. Chem. Lett., 23, 5488-5497.
[Zheng 2014] Zheng, X.; Baumeister, T.; Buckmelter, A.J.; Caligiuri, M.; Clodfelter, K.H.; Han, B.; Ho, Y.C.; Kley, N.; Lin, J.; Reynolds, D.J.; Sharma, G.; Smith, C.C.; Wang, Z.; Dragovich, P.S.; Oh, A.; Wang, W.; Zak, M.; Wang, Y.; Yuen, P.W.; Bair, K.W. Discovery of potent and efficacious cyanoguanidine-containing nicotinamide phosphoribosyltransferase (Nampt) inhibitors (2014), Bioorg. Med. Chem. Lett., 24, 337-343.
[Clark 2016] Clark, D.E.; Waszkowycz, B.; Wong, M.; Lockey, P.M.; Adalbert, R.; Gilley, J.; Clark, J.; Coleman, M.P. Application of virtual screening to the discovery of novel nicotinamide phosphoribosyltransferase (NAMPT) inhibitors with potential for the treatment of cancer and axonopathies (2016), Bioorg. Med. Chem. Lett., 26, 2920-2926.
[Chen 2016] Chen, W.; Dong, G.; He, S.; Xu, T.; Wang, X.; Liu, N.; Zhang, W.; Miao, C.; Sheng, C. Identification of benzothiophene amides as potent inhibitors of human nicotinamide phosphoribosyltransferase (2016), Bioorg. Med. Chem. Lett., 26, 765-768.
[Zheng 2013b] Zheng, X.; Bauer, P.; Baumeister, T.; Buckmelter, A.J.; Caligiuri, M.; Clodfelter, K.H.; Han, B.; Ho, Y.C.; Kley, N.; Lin, J.; Reynolds, D.J.; Sharma, G.; Smith, C.C.; Wang, Z.; Dragovich, P.S.; Gunzner-Toste, J.; Liederer, B.M.; Ly, J.; OBrien, T.; Oh, A.; Wang, L.; Wang, W.; Xiao, Y.; Zak, M.; Zhao, G.; Yue, Y.u.e.n. Structure-based discovery of novel amide-containing nicotinamide phosphoribosyltransferase (NAMPT) inhibitors (2013), J. Med. Chem., 56, 6413-6433.
[Xu 2015] Xu, T.Y.; Zhang, S.L.; Dong, G.Q.; Liu, X.Z.; Wang, X.; Lv, X.Q.; Qian, Q.J.; Zhang, R.Y.; Sheng, C.Q.; Miao, C.Y. Discovery and characterization of novel small-molecule inhibitors targeting nicotinamide phosphoribosyltransferase (2015), Sci. Rep., 5, 10043.
[Asawa 2019] Asawa, Y.; Katsuragi, K.; Sato, A.; Yoshimori, A.; Tanuma, S.I.; Nakamura, H. Structure-based drug design of novel carborane-containing nicotinamide phosphoribosyltransferase inhibitors (2019), Bioorg. Med. Chem., 27, 2832-2844 .
[Zhang 2019] Zhang, K.; Ni, Y.; Chen, J.; Tu, Z.; Wu, X.; Chen, D.; Yao, H.; Jiang, S. Discovery of trans-3-(pyridin-3-yl)acrylamide-derived sulfamides as potent nicotinamide phosphoribosyltransferase (NAMPT) inhibitors for the potential treatment of cancer (2019), Bioorg. Med. Chem. Lett., 29, 1502-1506 .
[Travelli 2019] Travelli, C.; Aprile, S.; Mattoteia, D.; Colombo, G.; Clemente, N.; Scanziani, E.; Terrazzino, S.; Alisi, M.A.; Polenzani, L.; Grosa, G.; Genazzani, A.A.; Tron, G.C.; Galli, U. Identification of potent triazolylpyridine nicotinamide phosphoribosyltransferase (NAMPT) inhibitors bearing a 1,2,3-triazole tail group (2019), Eur. J. Med. Chem., 181, 111576 .